A compound

## Properties
* Formula: C28H50O
* Exact mass: 402.3862
* Mol weight: 402.696

## Reactions
* this compound + Oxygen + [Reduced NADPH---hemoprotein reductase] <=> 6-Deoxocathasterone + [Oxidized NADPH---hemoprotein reductase] + H2O (R07454, EC 1.14.14.178, 1.14.13.-)
* 5alpha-Campestan-3-one <=> this compound (R07466)
* this compound + Oxygen + Reduced acceptor <=> 6alpha-Hydroxycampestanol + H2O + Acceptor (R07467)

## Pathways
* Brassinosteroid biosynthesis (map00905)
* Metabolic pathways (map01100)
* Biosynthesis of secondary metabolites (map01110)

## Classification
* Compounds with biological roles > Steroids > 28-Carbon atoms > Campestane derivatives
* Lipids > ST  Sterol lipids > ST01 Sterols > ST0103 Ergosterols and C24-methyl derivatives

Name of this compound: Campestanol
KEGG compound C15787
Also called: 5alpha-Campestanol; (24R)-5alpha-Ergostan-3beta-ol

## Cross-references
* CAS: 474-60-2
* PubChem: 47205112
* ChEBI: 36799
* LIPIDMAPS: LMST01030103
* KNApSAcK: C00007516
* NIKKAJI: J166.111F
